Pathway: L-isoleucine biosynthesis
Organism: Bacillus thuringiensis subsp. konkukian (strain 97-27)

Class: Amino-acid biosynthesis

Sub-pathway: L-isoleucine from 2-oxobutanoate
Step 2 of 4: Ketol-acid reductoisomerase (NADP(+)) 1, gene ilvC1 (BT9727_1283), UniProt Q6HLF4, EC 1.1.1.86
  (2R)-2,3-dihydroxy-3-methylbutanoate + NADP(+) = (2S)-2-acetolactate + NADPH + H(+) [RHEA:22068]
  (2R,3R)-2,3-dihydroxy-3-methylpentanoate + NADP(+) = (S)-2-ethyl-2-hydroxy-3-oxobutanoate + NADPH + H(+) [RHEA:13493]
  Cofactors: Mg(2+)
  Function: Involved in the biosynthesis of branched-chain amino acids (BCAA). Catalyzes an alkyl-migration followed by a ketol-acid reduction of (S)-2-acetolactate (S2AL) to yield (R)-2,3-dihydroxy-isovalerate. In the isomerase reaction, S2AL is rearranged via a Mg-dependent methyl migration to produce 3-hydroxy-3-methyl-2-ketobutyrate (HMKB). In the reductase reaction, this 2-ketoacid undergoes a metal-dependent reduction by NADPH to yield (R)-2,3-dihydroxy-isovalerate.
  Evidence for the pathway: by sequence model
Step 2 of 4: Ketol-acid reductoisomerase (NADP(+)) 2, gene ilvC2 (BT9727_1693), UniProt Q6HKA1, EC 1.1.1.86
  (2R)-2,3-dihydroxy-3-methylbutanoate + NADP(+) = (2S)-2-acetolactate + NADPH + H(+) [RHEA:22068]
  (2R,3R)-2,3-dihydroxy-3-methylpentanoate + NADP(+) = (S)-2-ethyl-2-hydroxy-3-oxobutanoate + NADPH + H(+) [RHEA:13493]
  Cofactors: Mg(2+)
  Evidence for the pathway: by sequence model
Step 3 of 4: Dihydroxy-acid dehydratase, gene ilvD (BT9727_1694), UniProt Q6HKA0, EC 4.2.1.9
  (2R)-2,3-dihydroxy-3-methylbutanoate => 3-methyl-2-oxobutanoate + H2O [RHEA:24809]
  (2R,3R)-2,3-dihydroxy-3-methylpentanoate => (S)-3-methyl-2-oxopentanoate + H2O [RHEA:27694]
  Cofactors: [2Fe-2S] cluster, Mg(2+)
  Evidence for the pathway: by sequence model
